# glyoxylate/hydroxypyruvate reductase
KEGG ortholog K15919
Symbol: HPR2_3
EC: 1.1.1.79, 1.1.1.81

Reactions catalysed
- Glycolate + NADP+ <=> Glyoxylate + NADPH + H+ (R00465)
- D-Glycerate + NAD+ <=> Hydroxypyruvate + NADH + H+ (R01388)
- D-Glycerate + NADP+ <=> Hydroxypyruvate + NADPH + H+ (R01392)

Pathways
- Glycine, serine and threonine metabolism (map00260)
- Glyoxylate and dicarboxylate metabolism (map00630)
- Metabolic pathways (map01100)
- Biosynthesis of secondary metabolites (map01110)
- Microbial metabolism in diverse environments (map01120)
- Carbon metabolism (map01200)

Modules
- Photorespiration (M00532)

Functional classification
- Enzymes > 1. Oxidoreductases > 1.1  Acting on the CH-OH group of donors > 1.1.1  With NAD+ or NADP+ as acceptor > 1.1.1.79  glyoxylate reductase (NADP+)
- Enzymes > 1. Oxidoreductases > 1.1  Acting on the CH-OH group of donors > 1.1.1  With NAD+ or NADP+ as acceptor > 1.1.1.81  hydroxypyruvate reductase

Genes in model organisms
- Arabidopsis thaliana (thale cress): HPR3, AT1G79870
- Oryza sativa japonica (Japanese rice): 4334913, 4334914, 4334915, 4334916

Cross-references
- GO: 0030267 0016618

References
- Timm S et al. A cytosolic pathway for the conversion of hydroxypyruvate to glycerate during photorespiration in Arabidopsis. Plant Cell 20:2848-59 (2008) PMID:18952776
- Timm S et al. The hydroxypyruvate-reducing system in Arabidopsis: multiple enzymes for the same end. Plant Physiol 155:694-705 (2011) PMID:21205613
